Relations of Homo sapiens ZNF654 in Comparative Toxicogenomics Database, through Pathway Commons

ZNF654 is affected by 2,3,7,8-tetrachlorodibenzodioxine [PMID 29704546]; Copper [PMID 20971185]; Lactic Acid [PMID 30851411]; N(alpha)-methyl-L-tryptophan [PMID 31054353]; PhIP [PMID 20816883]; aflatoxin B1 [PMID 28458013]; aflatoxin M1 [PMID 30928695]; all-trans-retinoic acid [PMID 33167477]; aristolochic acid A [PMID 33212167]; atrazine [PMID 22378314]; benzo[a]pyrene [PMID 27901495]; copper(II) sulfate [PMID 19549813]; coumestrol [PMID 19167446]; crocidolite asbestos [PMID 18687144]; doxorubicin [PMID 29803840]; ethyl methanesulfonate [PMID 23649840]; formaldehyde [PMID 20655997, 23649840]; methyl methanesulfonate [PMID 23649840, 26011545]; methylmercury chloride [PMID 28001369]; naphthoquinone [PMID 23811387]; nickel dichloride [PMID 21455298]; sunitinib [PMID 31533062]; trichostatin A [PMID 28542535]; valproic acid [PMID 23179753, 27188386, 29154799].